# hydrogen sulfide:[DsrC protein]-dithiol oxidoreductase (trisulfide-forming)
KEGG reaction R13227

[Equation]
Hydrogen sulfide + Protein dithiol + 2 p-Benzoquinone <=> Protein-trisulfide + 2 Hydroquinone

[Compounds]
Hydrogen sulfide (C00283, H2S)
p-Benzoquinone (C00472, C6H4O2)
Hydroquinone (C00530, C6H6O2)
Protein dithiol (C02315, C7H11N3O3S2R2)
Protein-trisulfide (C22834, C7H9N3O3S3R2)

[Pathways]
Sulfur metabolism (map00920)
Metabolic pathways (map01100)
Microbial metabolism in diverse environments (map01120)
Sulfur cycle (map01320)

[Modules]
Dissimilatory sulfate reduction, sulfate => H2S (M00596)

[Enzymes]
[DsrC]-trisulfide reductase (EC 1.8.5.10)

[Orthologs]
[DsrC]-trisulfide reductase subunit M (dsrM, K27187)
[DsrC]-trisulfide reductase subunit K (dsrK, K27188)
[DsrC]-trisulfide reductase subunit J (dsrJ, K27189)
[DsrC]-trisulfide reductase subunit O (dsrO, K27190)
[DsrC]-trisulfide reductase subunit P (dsrP, K27191)

[Cross-references]
RHEA: 78842
